# L-tryptophan,tetrahydrobiopterin:oxygen oxidoreductase (5-hydroxylating)
KEGG reaction R01814

Equation
Tetrahydrobiopterin + L-Tryptophan + Oxygen <=> 5-Hydroxy-L-tryptophan + Dihydrobiopterin + H2O

Compounds
- H2O (C00001, H2O)
- Oxygen (C00007, O2)
- L-Tryptophan (C00078, C11H12N2O2)
- Dihydrobiopterin (C00268, C9H13N5O3)
- Tetrahydrobiopterin (C00272, C9H15N5O3)
- 5-Hydroxy-L-tryptophan (C00643, C11H12N2O3)

Substrate-product pairs
- Dihydrobiopterin / Tetrahydrobiopterin (RC00023)
- L-Tryptophan / 5-Hydroxy-L-tryptophan (RC00490)

Pathways
- Tryptophan metabolism (map00380)
- Metabolic pathways (map01100)

Modules
- Melatonin biosynthesis, animals, tryptophan => serotonin => melatonin (M00037)

Enzymes
- tryptophan 5-monooxygenase (EC 1.14.16.4)

Orthologs
- tryptophan 5-monooxygenase (TPH1_2, K00502): human TPH2, TPH1

Comment
- two-step reaction (see R07213+R04734)
